Reaction: palmitoyl-CoA:2-O-sulfo-alpha,alpha-trehalose 2'-palmitoyltransferase
KEGG reaction R12466

Equation
Palmitoyl-CoA + 2-Sulfotrehalose <=> 2-O-Sulfo-2'-palmitoyl-alpha,alpha-trehalose + CoA

Compounds
- CoA (C00010, C21H36N7O16P3S)
- Palmitoyl-CoA (C00154, C37H66N7O17P3S)
- 2-Sulfotrehalose (C20985, C12H22O14S)
- 2-O-Sulfo-2'-palmitoyl-alpha,alpha-trehalose (C22176, C28H52O15S)

Substrate-product pairs
- CoA / Palmitoyl-CoA (RC00004)
- 2-Sulfotrehalose / 2-O-Sulfo-2'-palmitoyl-alpha,alpha-trehalose (RC00055)

Enzymes
- 2-O-sulfo trehalose long-chain-acyltransferase (EC 2.3.1.288)

Orthologs
- 2-O-sulfo trehalose long-chain-acyltransferase (papA2, K22795)
